EC 3.4.21.25: cucumisin (BRENDA) (part 1 of 2)
Reaction: hydrolysis of proteins with broad specificity
Class: Hydrolases > Acting on peptide bonds (peptidases) > Serine endopeptidases
Synonyms: More, cucumisin homologue, cucumisin, soybean protease C1, Cuc m 1, protease C1, protC1, religiosin C

Protein in Cucumis melo: L. var Prince [Kaneda 1987a, Kaneda 1987b, Kaneda 1984, Yamagata 1989, Uchikoba 1996, Uchikoba 1995]; studied in [Kaneda 1986a, Kaneda 1975, Kaneda 1986b, Kaneda 1995, Yonezawa 2000, Choi 2004, Sankian 2011, Nakagawa 2010]; L. var reticulatus cv. Teresa [Yamagata 1994, Kaneda 1997]; Q39547 (variant Prince) [Murayama 2012]; Cucumis melo var. reticulatus [Gagaoua 2017]; Q39547 [Sotokawauchi 2017]
Natural substrates and products in Cucumis melo: Protein + H2O -> ? [Kaneda 1987a, Kaneda 1987b, Kaneda 1986a, Kaneda 1984, Kaneda 1975, Kaneda 1986b, Yamagata 1994, Yamagata 1989, Kaneda 1997, Uchikoba 1996, Kaneda 1995, Uchikoba 1995]
Substrates and products in Cucumis melo: casein + H2O -> ? [Kaneda 1987a, Kaneda 1984, Kaneda 1975, Yamagata 1989, Kaneda 1997, Kaneda 1995, Uchikoba 1995]; protein + H2O -> hydrolyzed protein [Kaneda 1987a, Kaneda 1987b, Kaneda 1986a, Kaneda 1984, Kaneda 1975, Kaneda 1986b, Yamagata 1994, Yamagata 1989, Kaneda 1997, Uchikoba 1996, Kaneda 1995, Uchikoba 1995]; N-acetyl-L-alanyl-L-alanyl-alpha-azaalanine p-nitrophenyl ester + H2O -> ? [Kaneda 1986a]; benzyloxycarbonyl-Glu-Phe + H2O -> benzyloxycarbonyl-Glu + Phe (weakly hydrolyzed) [Kaneda 1975]; Benzyloxycarbonyl-Glu-Tyr + H2O -> Benzyloxycarbonyl-Glu + Tyr (weakly hydrolyzed) [Kaneda 1975]; Insulin B-chain + H2O -> ? (wide specificity in hydrolysis of reduced and carboxymethylated insulin B-chain, the carboxyl side of bonds containing acidic amino acid residues such as CM-cysteine and glutamic acid is appreciably cleaved by the enzyme) [Kaneda 1975]; no hydrolysis of acetyl-L-tyrosine ethyl ester, benzoyl-L-arginine ethyl ester, benzoyl-L-arginine-p-nitroanilide, benzoyl-L-tyrosine-p-nitroanilide, glutathione, glycyl-L-leucine, Gly-Gly-Gly and Leu-Gly-Gly [Kaneda 1975]; benzyloxycarbonyl-Ala-Ala-Ala-SCH2C6H5 + H2O -> ? [Kaneda 1986b]; benzyloxycarbonyl-Ala-Ala-Arg-SCH2C6H5 + H2O -> ? [Kaneda 1986b]; benzyloxycarbonyl-Ala-Ala-Asp-SCH2C6H5 + H2O -> ? [Kaneda 1986b]; benzyloxycarbonyl-Ala-Ala-Glu-SCH2C6H5 + H2O -> ? [Kaneda 1986b]; benzyloxycarbonyl-Ala-Ala-Leu-SCH2C6H5 + H2O -> ? [Kaneda 1986b]; benzyloxycarbonyl-Ala-Ala-norleucine-SCH2C6H5 + H2O -> ? [Kaneda 1986b]; benzyloxycarbonyl-Ala-Ala-norvaline-SCH2C6H5 + H2O -> ? [Kaneda 1986b]; benzyloxycarbonyl-Ala-Ala-Phe-SCH2C6H5 + H2O -> ? [Kaneda 1986b]; benzyloxycarbonyl-Ala-Ala-Ser-SCH2C6H5 + H2O -> ? [Kaneda 1986b]; benzyloxycarbonyl-Ala-Ala-Val-SCH2C6H5 + H2O -> ? [Kaneda 1986b]; benzyloxycarbonyl-Ala-Asn-SCH2C6H5 + H2O -> ? [Kaneda 1986b]; no hydrolysis of benzyloxycarbonyl-Ala-Ala-Ile-SCH2C6H5, benzyloxycarbonyl-Ala-Ala-Pro-SCH2C6H5 [Kaneda 1986b]; Ala-Ala-Pro-Ala-p-nitroanilide + H2O -> ? [Kaneda 1997]; Ala-Ala-Pro-Glu-p-nitroanilide + H2O -> ? [Kaneda 1997]; Ala-Ala-Pro-Gly-p-nitroanilide + H2O -> ? [Kaneda 1997]; Ala-Ala-Pro-L-diaminopropionic acid-p-nitroanilide + H2O -> ? [Kaneda 1997]; Ala-Ala-Pro-Leu-p-nitroanilide + H2O -> ? [Kaneda 1997]; Ala-Ala-Pro-Lys-p-nitroanilide + H2O -> ? [Kaneda 1997]; Ala-Ala-Pro-Phe-p-nitroanilide + H2O -> ? [Kaneda 1997]; Ala-Ala-Pro-Val-p-nitroanilide + H2O -> ? [Kaneda 1997]; skim-milk powder + H2O -> ? (milk-clotting activity, same activity as papain, EC 3.4.22.2 and half value of that of ficain, EC 3.4.22.3) [Uchikoba 1996]
Substrates and products in Cucumis melo: acetyl-Ala-Ala-Ala-p-nitroanilide + H2O -> ? (1% of the activity with benzyloxycarbonyl-Tyr-nitrophenyl ester) [Kaneda 1995]; benzoyl-Tyr-ethyl ester + H2O -> benzoyl-Tyr + ethanol (24% of the activity with benzyloxycarbonyl-Tyr-nitrophenyl ester) [Kaneda 1995]; Benzyloxycarbonyl-Glu-Tyr + H2O -> Benzyloxycarbonyl-Glu + Tyr [Kaneda 1995]; benzyloxycarbonyl-Tyr-4-nitrophenyl ester + H2O -> benzyloxycarbonyl-Tyr + 4-nitrophenyl ester (best synthetic substrate) [Kaneda 1995]; Insulin B-chain + H2O -> ? (broad substrate specificity, but the bonds of the valine residue are not split) [Kaneda 1995]; no hydrolysis of Lys-p-nitroanilide, Tyr-p-nitroanilide, Leu-p-nitroanilide, tosyl-Arg-methyl ester, acetyl-Phe-ethyl ester, benzyloxycarbonyl-Lys-nitrophenyl ester and benzyloxycarbonyl-Gly-Gly-Leu-p-nitroanilide [Kaneda 1995]; alpha-mating factor + H2O -> ? (cleaves at one site, Glu-Leu) [Uchikoba 1995]; angiotensin I + H2O -> ? (cleaves at two sites, Tyr-Ile and Phe-His) [Uchikoba 1995]; Cytochrome c + H2O -> ? (initial cleavage site, Glu-Lys and Ala-Ala) [Uchikoba 1995]; delta sleep-inducing peptide + H2O -> ? (cleaves at one site, Ala-Ser) [Uchikoba 1995]; glutaryl-Ala-Ala-Pro-Leu-p-nitroanilide + H2O -> ? [Uchikoba 1995]; insulin + H2O -> ? (initial cleavage site, Gln-His) [Uchikoba 1995]; Insulin B-chain + H2O -> ? (three cleavage sites are detected after a reaction period of 30 s, Leu-Cys, Cys-Gly, and Glu-Ala) [Uchikoba 1995]; the substrate specificity of the 67000 Da and the 54000 Da enzyme is almost the same [Uchikoba 1995]; Myoglobin + H2O -> ? (initial cleavage site, Asp-Ile and Glu-Ala) [Uchikoba 1995]; ovalbumin + H2O -> ? (initial cleavage site, Asn-Ala) [Uchikoba 1995]; succinyl-Ala-Ala-Ala-p-nitroanilide + H2O -> ? [Uchikoba 1995]; succinyl-Ala-Ala-p-nitroanilide + H2O -> ? [Uchikoba 1995]; succinyl-Ala-Ala-Pro-Phe-p-nitroanilide + H2O -> ? [Uchikoba 1995]; succinyl-Ala-p-nitroanilide + H2O -> succinyl-Ala + 4-nitroaniline [Uchikoba 1995]; succinyl-Ala-Pro-Ala-p-nitroanilide + H2O -> ? [Uchikoba 1995]; superoxide dismutase + H2O -> ? (initial cleavage site, His-Gly and Leu-Ala) [Uchikoba 1995]; TMA-lysozyme BrCN fragment + H2O -> ? (cleaves at two sites, Cys-Lys and Arg-Gly) [Uchikoba 1995]; Leu-Leu-Leu-Leu-Pro-Glu-Ala-Leu + H2O -> Leu-Leu-Leu-Leu-Pro-Glu + Ala-Leu [Yonezawa 2000]; Leu-Leu-Leu-Pro-Glu-Ala-Leu + H2O -> Leu-Leu-Leu-Pro-Glu + Ala-Leu [Yonezawa 2000]; Leu-Leu-Pro-Ala-Ala-Leu + H2O -> Leu-Leu-Pro-Ala + Ala-Leu [Yonezawa 2000]
Substrates and products in Cucumis melo: Leu-Leu-Pro-Arg-Ala-Leu + H2O -> Leu-Leu-Pro-Arg + Ala-Leu (low activity) [Yonezawa 2000]; Leu-Leu-Pro-Asn-Ala-Leu + H2O -> Leu-Leu-Pro-Asn + Ala-Leu [Yonezawa 2000]; Leu-Leu-Pro-Asp-Ala-Leu + H2O -> Leu-Leu-Pro-Asp + Ala-Leu [Yonezawa 2000]; Leu-Leu-Pro-Gln-Ala-Leu + H2O -> Leu-Leu-Pro-Gln + Ala-Leu [Yonezawa 2000]; Leu-Leu-Pro-Glu-Ala + H2O -> Leu-Leu-Pro-Glu + Ala (low activity) [Yonezawa 2000]; Leu-Leu-Pro-Glu-Ala-Leu + H2O -> Leu-Leu-Pro-Glu + Ala-Leu (low activity) [Yonezawa 2000]; Leu-Leu-Pro-Glu-Ala-Leu-Leu + H2O -> Leu-Leu-Pro-Glu + Ala-Leu-Leu [Yonezawa 2000]; Leu-Leu-Pro-Glu-Ala-Leu-Leu-Leu + H2O -> Leu-Leu-Pro-Glu + Ala-Leu-Leu-Leu [Yonezawa 2000]; Leu-Leu-Pro-Glu-Glu-Leu + H2O -> Leu-Leu-Pro-Glu + Glu-Leu (low activity) [Yonezawa 2000]; Leu-Leu-Pro-Glu-Gly-Leu + H2O -> Leu-Leu-Pro-Glu + Gly-Leu [Yonezawa 2000]; Leu-Leu-Pro-Glu-Lys-Leu + H2O -> Leu-Leu-Pro-Glu + Lys-Leu [Yonezawa 2000]; Leu-Leu-Pro-Glu-Phe-Leu + H2O -> Leu-Leu-Pro-Glu + Phe-Leu (low activity) [Yonezawa 2000]; Leu-Leu-Pro-Glu-Ser-Leu + H2O -> Leu-Leu-Pro-Glu + Ser-Leu [Yonezawa 2000]; Leu-Leu-Pro-His-Ala-Leu + H2O -> Leu-Leu-Pro-His + Ala-Leu [Yonezawa 2000]; Leu-Leu-Pro-Leu-Ala-Leu + H2O -> Leu-Leu-Pro-Leu + Ala-Leu [Yonezawa 2000]; Leu-Leu-Pro-Lys-Ala-Leu + H2O -> Leu-Leu-Pro-Lys + Ala-Leu (low activity) [Yonezawa 2000]; Leu-Leu-Pro-Met-Ala-Leu + H2O -> Leu-Leu-Pro-Met + Ala-Leu (best substrate) [Yonezawa 2000]; Leu-Leu-Pro-Phe-Ala-Leu + H2O -> Leu-Leu-Pro-Phe + Ala-Leu [Yonezawa 2000]; Leu-Leu-Pro-Ser-Ala-Leu + H2O -> Leu-Leu-Pro-Ser + Ala-Leu [Yonezawa 2000]; Leu-Leu-Pro-Thr-Ala-Leu + H2O -> Leu-Leu-Pro-Thr + Ala-Leu [Yonezawa 2000]; Leu-Leu-Pro-Trp-Ala-Leu + H2O -> Leu-Leu-Pro-Trp + Ala-Leu [Yonezawa 2000]; Leu-Pro-Glu-Ala-Leu + H2O -> Leu-Pro-Glu + Ala-Leu (low activity) [Yonezawa 2000]; substrate specificity at positions P6-P'4, no activity with Leu-Leu-Pro-Glu-Val-Leu, Pro-Glu-Ala-Leu, Leu-Pro-Glu-Ala, Leu-Leu-Pro-Gly-Ala-Leu, Leu-Leu-Pro-Ile-Ala-Leu and Leu-Leu-Pro-Pro-Ala-Leu, poor substrates are Leu-Leu-Pro-Tyr-Ala-Leu, Leu-Leu-Pro-Glu-Leu-Leu and Leu-Leu-Pro-Val-Ala-Leu [Yonezawa 2000]; glutaryl-L-alanyl-L-alanyl-L-prolyl-L-leucyl-4-nitroanilide + H2O -> glutaryl-L-alanyl-L-alanyl-L-prolyl-L-leucine + 4-nitroaniline [Nakagawa 2010]; Leu-Leu-Pro-Met-Ala-Leu + H2O -> Leu-Leu-Pro-Met + Ala-Leu [Murayama 2012]; bovine casein + H2O -> L-tyrosine + ? [Gagaoua 2017]; bovine skimmed milk powder + H2O -> ? [Gagaoua 2017]; glutaryl-alanyl-alanyl-prolyl-leucine-4-nitroanilide + H2O -> glutaryl-alanyl-alanyl-prolyl-leucine + 4-nitroaniline [Sotokawauchi 2017]
Metals and ions in Cucumis melo: not affected by CaCl2, CdCl2, MnSO4, CoSO4 and ZnSO4 [Kaneda 1975, Yamagata 1989]; not affected by MgSO4, CaCl2, CoCl2 and MnCl2 [Kaneda 1997]; Ca2+ (the enzyme activity is 2.35fold increased at 5 mM Ca2+. 2.5-10 mM Ca2+ increase the half-life of the enzyme at 35-55°C) [Gagaoua 2017]; Mg2+ (about 180% activity at 5 mM MgSO4) [Gagaoua 2017]; Mn2+ (about 160% activity at 5 mM MnSO4) [Gagaoua 2017]; not influenced by Na+ and K+ [Gagaoua 2017]
Inhibitors (-) in Cucumis melo: diisopropyl fluorophosphate (synthesis of denatured diisopropyl phosphorylcucumisin derivatives, which are hydrolyzed by chymotrypsin, to get peptides for amino acid sequence analysis around the reactive serine of the active site) [Kaneda 1984]; diisopropyl fluorophosphate (completely inactivated by incubation with 0.5 mM for 20 min) [Kaneda 1975]; HgCl2 (37% inhibition at a concentration of 0.5 mM) [Kaneda 1975]; no effect: iodoacetamide, EDTA, PCMB, beta-mercaptoethanol, cysteine, soybean trypsin inhibitor, N-tosyl-L-lysine chloromethyl ketone and N-tosyl-L-phenylalanine chloromethyl ketone [Kaneda 1975]; PMSF (45% inhibition at a concentration of 0.5 mM) [Kaneda 1975]; diisopropyl fluorophosphate (completely inactivated at 0.5 mM for 10 min) [Yamagata 1989]; HgCl2 (10% inhibition by 0.5 mM) [Yamagata 1989]; no effect: iodoacetate, EDTA, PCMB, beta-mercaptoethanol, cysteine, N-tosyl-L-phenylalanine chloromethyl ketone and PCMB; no effect of plant proteinous inhibitors of serine proteinases [Yamagata 1989]; PMSF (slightly inactivated by 0.1 mM, 11% inhibition by 0.5 mM, 23% inhibition by 1 mM) [Yamagata 1989]; 4-(2-aminoethyl)-benzenesulfonyl fluoride (17% inhibition by 1 mM; i.e. Pefabloc SC) [Kaneda 1997]; 5,5'-dithiobis(2-nitrobenzoic acid) (11% inhibition by 1 mM) [Kaneda 1997]; diisopropyl fluorophosphate (complete inhibition by 2 mM) [Kaneda 1997]; no inhibition with N-tosyl-L-lysine chloromethyl ketone, N-tosyl-L-phenylalanine chloromethyl ketone, iodoacetate, PCMB, p-chloromercuribenzenesulfonate, E-64, antipain, ovomucoid, EDTA, soybean trypsin inhibitors [Kaneda 1997]; ZnCl2 (11% inhibition by 2 mM) [Kaneda 1997]; alpha2-Macroglobulin (38% inhibition by a concentration of 0.001 mM with casein as substrate, and 18% inhibition with succinyl-Ala-Pro-Ala-p-nitroanilide as substrate) [Uchikoba 1995]; diisopropyl fluorophosphate (complete inhibition by 1 mM) [Uchikoba 1995]; no effect of leupeptin, alpha1-antitrypsin, soybean trypsin inhibitor, ovomucoid and aprotinin [Uchikoba 1995]; ARA12 propeptide [Nakagawa 2010]; cucumisin propeptide (potent inhibitor of its mature enzyme, competitive inhibition) [Nakagawa 2010]; cucumisin is not inhibited by the subtilisin E propeptide [Nakagawa 2010]; RSP1 propeptide [Nakagawa 2010]; Cd2+ (about 8% residual activity at 5 mM) [Gagaoua 2017]; Co2+ (about 15% residual activity at 5 mM) [Gagaoua 2017]; EDTA (68% residual activity at 2 mM) [Gagaoua 2017]; EGTA (72% residual activity at 2 mM) [Gagaoua 2017]
Inhibitors (-) in Cucumis melo: Fe2+ (about 55% residual activity at 5 mM) [Gagaoua 2017]; not inhibited by iodoacetamide and pepstatin [Gagaoua 2017]; phenylmethylsulfonyl fluoride (7.04% residual activity at 0.5 mM) [Gagaoua 2017]; Zn2+ (about 10% residual activity at 5 mM) [Gagaoua 2017]; diisopropyl fluorophosphate [Sotokawauchi 2017]; not inhibited by the C-terminal hepta-peptide of the propeptide (Asn-Glu-Met-Asn-Glu-Leu-His) [Sotokawauchi 2017]; propeptide (77.7% inhibition at 200 mM) [Sotokawauchi 2017]
Ki in Cucumis melo: 0.0000062 mM for cucumisin propeptide (in 150 mM sodium phosphate buffer, pH 7.5 containing 0.2 M NaCl, at 30°C) [Nakagawa 2010]; 0.000062 mM for ARA12 propeptide (in 150 mM sodium phosphate buffer, pH 7.5 containing 0.2 M NaCl, at 30°C) [Nakagawa 2010]; 0.0001 mM for RSP1 propeptide (in 150 mM sodium phosphate buffer, pH 7.5 containing 0.2 M NaCl, at 30°C) [Nakagawa 2010]
IC50 in Cucumis melo: 0.00002 mM for cucumisin propeptide (pH and temperature not specified in the publication) [Nakagawa 2010]
KM in Cucumis melo: 0.355 mM for Ala-Ala-Pro-Glu-p-nitroanilide [Kaneda 1997]; 0.485 mM for Ala-Ala-Pro-Gly-p-nitroanilide [Kaneda 1997]; 0.585 mM for Ala-Ala-Pro-Ala-p-nitroanilide [Kaneda 1997]; 0.595 mM for Ala-Ala-Pro-Val-p-nitroanilide [Kaneda 1997]; 0.826 mM for Ala-Ala-Pro-Lys-p-nitroanilide [Kaneda 1997]; 0.826 mM for Ala-Ala-Pro-Phe-p-nitroanilide [Kaneda 1997]; 1.11 mM for Ala-Ala-Pro-L-diaminopropionic acid-p-nitroanilide [Kaneda 1997]; 2.96 mM for Ala-Ala-Pro-Leu-p-nitroanilide [Kaneda 1997]; 2.02 mM for Benzyloxycarbonyl-Glu-Tyr [Kaneda 1995]; 3.33 mM for benzoyl-Tyr-ethyl ester [Kaneda 1995]; 1 mM for succinyl-Ala-Ala-Pro-Phe-p-nitroanilide [Uchikoba 1995]; 1.25 mM for glutaryl-Ala-Ala-Pro-Leu-p-nitroanilide [Uchikoba 1995]; 1.96 mM for succinyl-Ala-Pro-Ala-p-nitroanilide [Uchikoba 1995]; 2.72 mM for succinyl-Ala-Ala-Ala-p-nitroanilide [Uchikoba 1995]; 2.91 mM for succinyl-Ala-Ala-p-nitroanilide [Uchikoba 1995]; 3.57 mM for succinyl-Ala-p-nitroanilide [Uchikoba 1995]; 0.6 mM for Leu-Leu-Pro-Ser-Ala-Leu (pH 8.0, 37°C) [Yonezawa 2000]; 0.6 mM for Leu-Leu-Pro-Phe-Ala-Leu (pH 8.0, 37°C) [Yonezawa 2000]; 0.7 mM for Leu-Leu-Pro-Leu-Ala-Leu (pH 8.0, 37°C) [Yonezawa 2000]; 0.8 mM for Leu-Leu-Pro-Glu-Ser-Leu (pH 8.0, 37°C) [Yonezawa 2000]; 1.1 mM for Leu-Leu-Pro-Thr-Ala-Leu (pH 8.0, 37°C) [Yonezawa 2000]; 1.8 mM for Leu-Leu-Pro-Ala-Ala-Leu (pH 8.0, 37°C) [Yonezawa 2000]; 2.8 mM for Leu-Leu-Pro-Glu-Ala-Leu (pH 8.0, 37°C) [Yonezawa 2000]; 2.9 mM for Leu-Leu-Pro-His-Ala-Leu (pH 8.0, 37°C) [Yonezawa 2000]; 3 mM for Leu-Leu-Pro-Glu-Lys-Leu (pH 8.0, 37°C) [Yonezawa 2000]; 3.9 mM for Leu-Leu-Pro-Asn-Ala-Leu (pH 8.0, 37°C) [Yonezawa 2000]; 4.1 mM for Leu-Leu-Pro-Met-Ala-Leu (pH 8.0, 37°C) [Yonezawa 2000]; 5.6 mM for Leu-Leu-Pro-Gln-Ala-Leu (pH 8.0, 37°C) [Yonezawa 2000]
kcat in Cucumis melo: turnover number is pH-dependent and increases by a factor 6 upon going from pH 5 to pH 6 [Kaneda 1986a]; 0.0333 s-1 for benzyloxycarbonyl-Ala-Ala-Glu-SCH2C6H5 [Kaneda 1986b]; 0.0833 s-1 for benzyloxycarbonyl-Ala-Ala-Arg-SCH2C6H5 [Kaneda 1986b]; 0.167 s-1 for benzyloxycarbonyl-Ala-Ala-Val-SCH2C6H5 [Kaneda 1986b]; 0.317 s-1 for benzyloxycarbonyl-Ala-Ala-Phe-SCH2C6H5 [Kaneda 1986b]; 0.417 s-1 for benzyloxycarbonyl-Ala-Ala-Asp-SCH2C6H5 [Kaneda 1986b]; 0.517 s-1 for benzyloxycarbonyl-Ala-Asn-SCH2C6H5 [Kaneda 1986b]; 0.767 s-1 for benzyloxycarbonyl-Ala-Ala-Ala-SCH2C6H5 [Kaneda 1986b]; 0.8 s-1 for benzyloxycarbonyl-Ala-Ala-Leu-SCH2C6H5 [Kaneda 1986b]; 0.817 s-1 for benzyloxycarbonyl-Ala-Ala-norleucine-SCH2C6H5 [Kaneda 1986b]; 0.9 s-1 for benzyloxycarbonyl-Ala-Ala-Ser-SCH2C6H5 [Kaneda 1986b]; 1.13 s-1 for benzyloxycarbonyl-Ala-Ala-norvaline-SCH2C6H5 [Kaneda 1986b]; 0.022 s-1 for Ala-Ala-Pro-Val-p-nitroanilide [Kaneda 1997]; 0.043 s-1 for Ala-Ala-Pro-Gly-p-nitroanilide [Kaneda 1997]; 0.295 s-1 for Ala-Ala-Pro-Lys-p-nitroanilide [Kaneda 1997]; 0.603 s-1 for Ala-Ala-Pro-L-diaminopropionic acid-p-nitroanilide [Kaneda 1997]; 1.21 s-1 for Ala-Ala-Pro-Glu-p-nitroanilide [Kaneda 1997]; 2.51 s-1 for Ala-Ala-Pro-Ala-p-nitroanilide [Kaneda 1997]; 5.26 s-1 for Ala-Ala-Pro-Phe-p-nitroanilide [Kaneda 1997]; 23.9 s-1 for Ala-Ala-Pro-Leu-p-nitroanilide [Kaneda 1997]; 0.22 s-1 for benzoyl-Tyr-ethyl ester [Kaneda 1995]; 2.2 s-1 for benzyloxycarbonyl-Tyr 4-nitrophenyl ester [Kaneda 1995]; 0.002 s-1 for succinyl-Ala-p-nitroanilide [Uchikoba 1995]; 0.007 s-1 for succinyl-Ala-Ala-p-nitroanilide [Uchikoba 1995]; 0.013 s-1 for succinyl-Ala-Ala-Ala-p-nitroanilide [Uchikoba 1995]; 0.31 s-1 for succinyl-Ala-Pro-Ala-p-nitroanilide [Uchikoba 1995]; 4.17 s-1 for succinyl-Ala-Ala-Pro-Phe-p-nitroanilide [Uchikoba 1995]; 5.9 s-1 for glutaryl-Ala-Ala-Pro-Leu-p-nitroanilide [Uchikoba 1995]; 3 s-1 for Leu-Leu-Pro-Ser-Ala-Leu (pH 8.0, 37°C) [Yonezawa 2000]; 4 s-1 for Leu-Leu-Pro-Glu-Lys-Leu (pH 8.0, 37°C) [Yonezawa 2000]; 5 s-1 for Leu-Leu-Pro-Phe-Ala-Leu (pH 8.0, 37°C) [Yonezawa 2000]; 5 s-1 for Leu-Leu-Pro-Glu-Ala-Leu (pH 8.0, 37°C) [Yonezawa 2000]; 7 s-1 for Leu-Leu-Pro-Glu-Ser-Leu (pH 8.0, 37°C) [Yonezawa 2000]; 14 s-1 for Leu-Leu-Pro-Ala-Ala-Leu (pH 8.0, 37°C) [Yonezawa 2000]; 20 s-1 for Leu-Leu-Pro-Leu-Ala-Leu (pH 8.0, 37°C) [Yonezawa 2000]; 27 s-1 for Leu-Leu-Pro-Thr-Ala-Leu (pH 8.0, 37°C) [Yonezawa 2000]; 59 s-1 for Leu-Leu-Pro-His-Ala-Leu (pH 8.0, 37°C) [Yonezawa 2000]; 98 s-1 for Leu-Leu-Pro-Asn-Ala-Leu (pH 8.0, 37°C) [Yonezawa 2000]
kcat in Cucumis melo: 162 s-1 for Leu-Leu-Pro-Gln-Ala-Leu (pH 8.0, 37°C) [Yonezawa 2000]; 177 s-1 for Leu-Leu-Pro-Met-Ala-Leu (pH 8.0, 37°C) [Yonezawa 2000]
Specific activity in Cucumis melo: activity of the immobilized enzyme is 41% of that of the soluble enzyme [Kaneda 1987a]; 0.71 µmol/min/mg (crude extract, at pH 8.0 and 20°C) [Gagaoua 2017]; 3.26 µmol/min/mg (after 4.61fold purification, at pH 8.0 and 20°C) [Gagaoua 2017]
Localisation in Cucumis melo: extracellular [Nakagawa 2010, Murayama 2012, Sotokawauchi 2017]
Source tissue in Cucumis melo: sarcocarp [Kaneda 1987b, Kaneda 1975, Kaneda 1997, Uchikoba 1996]; fruit [Kaneda 1984, Kaneda 1975, Yamagata 1994, Yamagata 1989, Sankian 2011, Nakagawa 2010, Sotokawauchi 2017]; juice [Yamagata 1994]; fruit juice [Gagaoua 2017]
Post-translational modification in Cucumis melo: side-chain modification (glycoprotein, contains 2.4% neutral hexose, 7 mol hexose per mol of enzyme) [Kaneda 1975]; glycoprotein [Murayama 2012]
Subunits in Cucumis melo: x * 86000, recombinant protein, SDS-PAGE [Sankian 2011]; x * 68400, SDS-PAGE [Gagaoua 2017]; x * 67000, SDS-PAGE [Sotokawauchi 2017]
Molecular weight in Cucumis melo: 51000 Da (49000 Da by SDS-PAGE, consists of 475 amino acid residues and at least 7 mol of hexose, gel filtration) [Kaneda 1975]; 54000 Da (native enzyme, a large precursor has a MW of 67000 Da, consists of a 14000 Da C-terminal polypeptide and the active 54000 Da protease domain, which arises by limited autolysis, SDS-PAGE) [Yamagata 1994, Yamagata 1989]; 67000 Da (native cucumisin, consists of a 14000 Da C-terminal polypeptide and the active 54000 Da protease domain, which arises by limited autolysis, 62000 Da by gel filtration, SDS-PAGE) [Yamagata 1989]; 67000 Da (SDS-PAGE) [Kaneda 1995, Uchikoba 1995]; 86000 Da (x * 86000, recombinant protein, SDS-PAGE) [Sankian 2011]
pH optimum in Cucumis melo: 6-8 (soluble enzyme) [Kaneda 1987a]; 9 (immobilized enzyme) [Kaneda 1987a]; 10 [Kaneda 1975, Kaneda 1997]; 10.5 (both, the 67000 Da and the 54000 Da enzyme) [Yamagata 1989]; 8 (assay at) [Yonezawa 2000]; 9 [Gagaoua 2017]
pH range in Cucumis melo: 3-11 (pH 3: below 5% of the maximal activity, pH 11: 15% of the maximal activity) [Kaneda 1987a]; 4-12 (pH 4: 50% of the maximal activity, pH 12: 10% of the maximal activity) [Kaneda 1987a]; 5.8-11 (pH 5.8: less than 15% of the maximal activity, pH 11: 80% of the maximal activity) [Kaneda 1975]; the 67000 Da native enzyme is more stable at acidic pH than the 54000 Da proteinase [Yamagata 1989]; 8-11.5 (50% of the maximal activity at pH 8 and pH 11.5) [Kaneda 1997]; 7-11 (the enzyme retains more than 80% proteolytic activity in the range of pH 7.0-11.0) [Gagaoua 2017]
Temperature optimum in Cucumis melo: 75 °C (soluble enzyme) [Kaneda 1987a]; 85 °C (immobilized enzyme) [Kaneda 1987a]; 70 °C (at pH 7.1) [Kaneda 1975]; 70 °C (both, the 67000 Da and the 54000 Da enzyme) [Yamagata 1989]; 37 °C (assay at) [Yonezawa 2000]; 60-70 °C [Gagaoua 2017]
Temperature range in Cucumis melo: 30-90 °C (30°C: 15% of the maximal activity, 90°C: 25% of the maximal activity) [Kaneda 1975]; 40-80 °C (about 70% activity 40°C, about 85% activity 50°C, 100% activity at 60-70°C, about 60% activity 80°C) [Gagaoua 2017]
pI in Cucumis melo: 8.7 (isoelectric focusing) [Gagaoua 2017]
pH stability in Cucumis melo: 11 (1 h incubation at 60°C, the immobilized enzyme is more stable than the soluble, keeps 80% of the activity) [Kaneda 1987a]; 7-10 (most stable between pH 7 and pH 10, after 1 h incubation at 60°C) [Kaneda 1975]; 8-11 (most stable between pH 8 and pH 11, after 2 h incubation at 25°C) [Kaneda 1975]; 6-11 (80% of the activity remains after after incubation) [Kaneda 1997]; 11 (retains about 80% of the activity) [Uchikoba 1995]
Thermal stability in Cucumis melo: 20-60 °C (stable up to 60°C) [Kaneda 1975]; 50 °C (the 54000 Da enzyme stable up to) [Yamagata 1989]; 70 °C (the 67000 Da enzyme was stable up to) [Yamagata 1989]; 90 °C (both, the 67000 Da and the 54000 Da enzyme were completely inactivated after 10 min above) [Yamagata 1989]; 25 °C (20 h at a pH of 11, 80% of the activity) [Kaneda 1995]; 37 °C (24 h, 80% of the activity remains) [Kaneda 1995]; 47 °C (20 min at a pH of 11, no loss of activity) [Kaneda 1995]; 60 °C (1 h at a pH of 11, 65% of the activity) [Kaneda 1995]; 72 °C (inactivated after 20 min, ethylene glycol does not stablize, glycerol is effective to some extent) [Kaneda 1995]; 20-60 °C (fairly stable at pH 7.1 up to) [Uchikoba 1995]; 81 °C (melting temperature) [Murayama 2012]; 20-50 °C (the enzyme remains stable for 2 h at 20-50°C. After 2 h at 60, 70, 80, and 90°C, the enzyme shows about 80%, 68%, 15% and 5% residual activity, respectively. The enzyme shows half-lives of 123, 104, 87, 64 and 32 min at 35°C, 40°C, 45°C, 50°C, and 55°C, respectively) [Gagaoua 2017]
Stability in Cucumis melo: 20% dimethyl sulfoxide solution, 20°C, stable [Kaneda 1995]; 8 M urea, pH 9.1, 20 min, no loss of activity [Kaneda 1995]; alpha-chymotrypsin has no effect on the activity [Kaneda 1995]; incubation with trypsin for 4 h decreases the activity to 30% of the initial activity and after 24 h the enzyme is completely inactivated [Kaneda 1995]; the stability of the 67000 Da and the 54000 Da enzyme is almost the same [Uchikoba 1995]
Storage in Cucumis melo: lyophilization causes a loss of activity of more than 10% [Kaneda 1984]; very stable in a frozen solution, no loss of activity after one year [Kaneda 1984]; -20°C, 10 days, 1.3% loss of milk-clotting activity [Gagaoua 2017]; 25°C, 10 days, 37% loss of milk-clotting activity [Gagaoua 2017]; 25°C, 3 weeks, 95.4% loss of milk-clotting activity [Gagaoua 2017]; 4°C, 10 days, 85.4% loss of milk-clotting activity [Gagaoua 2017]; 4°C, 3 weeks, 20% loss of milk-clotting activity [Gagaoua 2017]
Oxidation stability in Cucumis melo: rapidly inactivated by methylene blue-catalyzed photooxidation, the rate of inactivation becomes slower at lower pH, after 120 min at pH 6.5 the enzyme retains 50% of its activity [Kaneda 1987b]
Organic solvents in Cucumis melo: 2-propanol (20% w/v, at 37°C for 1 h, no effect) [Kaneda 1995]; acetonitrile (20% w/v, at 37°C for 1 h, no effect) [Kaneda 1995]; dioxan (20% w/v, at 37°C for 1 h, no effect) [Kaneda 1995]; Ethanol (20% w/v, at 37°C for 1 h, no effect) [Kaneda 1995]
Crystal structure in Cucumis melo: sitting drop vapor diffusion method, using 0.1 M imidazole buffer (pH 6.5) containing 0.8 M sodium acetate [Murayama 2012]; mature cucumisin-propeptide complex, sitting drop vapor diffusion method, using 0.05 M Bis-Tris buffer (pH 6.5) containing 0.05 M ammonium sulfate and 30% (w/v) pentaerythritol ethoxylate [Sotokawauchi 2017]
Cloning in Cucumis melo: cloned in Escherichia coli Y1090r- [Yamagata 1994]; expressed in Escherichia coli BL21 cells [Sankian 2011]; expressed in Escherichia coli Rosetta (DE3) cells [Nakagawa 2010]; expressed in Escherichia coli BL21-Gold (DE3) pLysS cells [Sotokawauchi 2017]
Purification in Cucumis melo: purified to homogeneity [Kaneda 1975]; 40fold [Kaneda 1995]; a quick purification method leads to an enzyme fraction with almost only the 67000 Da enzyme [Uchikoba 1995]; Ni-NTA affinity column chromatography [Sankian 2011]; Ni-Sepharose column chromatography, HiTrap chelating column chromatography, DEAE-Sepharose column chromatography, and Sephacryl S-200 gel filtration [Nakagawa 2010]; HiTrap SP column chromatography and Superdex 200 gel filtration [Murayama 2012]; 60% ammonium sulfate precipitation with 1.0:1.25 ratio of crude extract:t-butanol at pH and temperature of 8.0 and 20°C [Gagaoua 2017]; HiTrap chelating column chromatography and Superdex 200 gel filtration [Sotokawauchi 2017]
Application in Cucumis melo: nutrition fruit development [Choi 2004]; food industry (milk-clotting enzyme for cheese-making) [Gagaoua 2017]
Names used in Cucumis melo: enzyme belongs to peptidase family S8 [Yonezawa 2000]; cucumisin [Choi 2004]; Cuc m 1 [Sankian 2011]
Organism in Cucumis melo: Charentais melon, L cv. Reticulatus [Choi 2004]

Protein in Ficus religiosa: studied in [Sharma 2012]
Substrates and products in Ficus religiosa: casein + H2O -> ? [Sharma 2012]; L-alanyl-4-nitroanilide + H2O -> L-alanine + 4-nitroaniline [Sharma 2012]; L-alanyl-L-alanyl-4-nitroanilide + H2O -> L-alanyl-L-alanine + 4-nitroaniline [Sharma 2012]; L-gamma-glutamyl-4-nitroanilide + H2O -> L-glutamate + 4-nitroaniline [Sharma 2012]; L-leucyl-4-nitroanilide + H2O -> L-leucine + 4-nitroaniline [Sharma 2012]; no activity toward Nalpha-benzoyl-DL-arginyl-4-nitroanilide and N-succinyl-L-phenylalanyl-4-nitroanilide [Sharma 2012]; skim milk + H2O -> ? [Sharma 2012]
Metals and ions in Ficus religiosa: the enzyme is not influenced by Hg2+, Na+, K+, Mg2+, Ca2+, Rb+, and Li+ [Sharma 2012]
Inhibitors (-) in Ficus religiosa: acetonitrile (60.03% residual activity at 50% (v/v)) [Sharma 2012]; butanol (68.24% residual activity at 50% (v/v)) [Sharma 2012]; chymostatin (2.45% residual activity at 5 mM) [Sharma 2012]; diisopropylfluorophosphate (2.34% residual activity at 1 mM) [Sharma 2012]; dioxane (65.35% residual activity at 50% (v/v)) [Sharma 2012]; ethanol (75.09% residual activity at 50% (v/v)) [Sharma 2012]; not inhibited by EDTA, EGTA, iodoacetic acid, 2-phenanthroline, SBTI, and dithiothreitol [Sharma 2012]; phenylmethylsulfonyl fluoride (5.12% residual activity at 5 mM) [Sharma 2012]
KM in Ficus religiosa: 0.002 mM for L-alanyl-4-nitroanilide (at pH 8.0 and 37°C) [Sharma 2012]; 0.004 mM for L-alanyl-L-alanyl-4-nitroanilide (at pH 8.0 and 37°C) [Sharma 2012]; 0.093 mM for L-leucyl-4-nitroanilide (at pH 8.0 and 37°C) [Sharma 2012]; 0.273 mM for L-gamma-glutamyl-4-nitroanilide (at pH 8.0 and 37°C) [Sharma 2012]
kcat in Ficus religiosa: 25.48 s-1 for L-alanyl-L-alanyl-4-nitroanilide (at pH 8.0 and 37°C) [Sharma 2012]; 32.13 s-1 for L-alanyl-4-nitroanilide (at pH 8.0 and 37°C) [Sharma 2012]; 207.8 s-1 for L-gamma-glutamyl-4-nitroanilide (at pH 8.0 and 37°C) [Sharma 2012]; 749.7 s-1 for L-leucyl-4-nitroanilide (at pH 8.0 and 37°C) [Sharma 2012]
kcat/KM in Ficus religiosa: 422.2 mM-1 s-1 for L-leucyl-4-nitroanilide (at pH 8.0 and 37°C) [Sharma 2012]; 749.7 mM-1 s-1 for L-gamma-glutamyl-4-nitroanilide (at pH 8.0 and 37°C) [Sharma 2012]; 6888 mM-1 s-1 for L-alanyl-L-alanyl-4-nitroanilide (at pH 8.0 and 37°C) [Sharma 2012]; 13910 mM-1 s-1 for L-alanyl-4-nitroanilide (at pH 8.0 and 37°C) [Sharma 2012]
Specific activity in Ficus religiosa: enzyme from crude latex shows a specific activity of 23.99 units/mg at pH 8.0 and 37°C. After 2.29fold purification, the enzyme shows a specific activity of 55.01 units/mg at pH 8.0 and 37°C. One unit of enzyme activity is defined as the amount of enzyme that gives rise to an increase in one unit of absorbance at 280 nm per min of casein digestion [Sharma 2012]
Source tissue in Ficus religiosa: latex [Sharma 2012]
Subunits in Ficus religiosa: monomer (1 * 80000, SDS-PAGE) [Sharma 2012]
Molecular weight in Ficus religiosa: 80000 Da (1 * 80000, SDS-PAGE) [Sharma 2012]
pH optimum in Ficus religiosa: 6-8 [Sharma 2012]
pH range in Ficus religiosa: 3.5-11.5 (the enzyme retains more than 80% of activity from pH 3.5 to 11.5. No activity is observed at or below pH 2.0) [Sharma 2012]
Temperature optimum in Ficus religiosa: 45-50 °C [Sharma 2012]
Temperature range in Ficus religiosa: 40-55 °C (more than 80% of the activity is observed from 40 to 55°C. The activity decreases steadily as the temperature rises over 60°C and no activity is observed at 80°C) [Sharma 2012]
pI in Ficus religiosa: 4.6 (isoelectric focusing) [Sharma 2012]
pH stability in Ficus religiosa: 4-11.5 (the enzyme shows more than 90% activity when incubated at pH 4.5 to 11.5 for 30 min) [Sharma 2012]
Thermal stability in Ficus religiosa: 20-70 °C (the enzyme shows more than 90% activity up to 60°C for 30 min. 87% of activity is observed at 70°C when incubated for 30 min) [Sharma 2012]
Organic solvents in Ficus religiosa: the enzyme is not influenced by urea, methanol, and guanidine hydrochloride [Sharma 2012]
Purification in Ficus religiosa: ammonium sulfate precipitation, DEAE-Sepharose column chromatography, and Superdex 200 gel filtration [Sharma 2012]
Application in Ficus religiosa: food industry (the high milk-clotting ability of religiosin C supports its use in the food industry) [Sharma 2012]
Names used in Ficus religiosa: religiosin C [Sharma 2012]

References:
[Kaneda 1987a] Kaneda, M.; Tominaga, N. Properties of a new plant serine protease cucumisin (1987), Agric. Biol. Chem., 51, 489-492.
[Kaneda 1987b] Kaneda, M.; Uchikoba, T.; Tominaga, N. Photochemical oxidation of cucumisin, a serine proteinase from Cucumis melo (1987), Agric. Biol. Chem., 51, 1159-1161.
[Kaneda 1986a] Kaneda, M.; Minematsu, Y.; Powers, J.C.; Tominaga, N. Active site titration of the serine protease cucumisin from Cucumis melo (1986), Phytochemistry, 25, 2407-2408.
[Kaneda 1984] Kaneda, M.; Ohmine, H.; Yonezawa, H.; Tominaga, N. Amino acid sequence around the reactive serine of cucumisin from melon fruit (1984), J. Biochem., 95, 825-829.
[Kaneda 1975] Kaneda, M.; Tominaga, N. Isolation and characterization of a proteinase from the sarcocarp of melon fruit (1975), J. Biochem., 78, 1287-1296.
[Kaneda 1986b] Kaneda, M.; Minematsu, Y.; Powers, J.C.; Tominaga, N. Specificity of cucumisin in hydrolysis of peptide thiobenzyl esters (1986), Agric. Biol. Chem., 50, 1075-1076.
[Yamagata 1994] Yamagata, H.; Masuzawa, T.; Nagaoka, Y.; Ohnishi, T.; Iwasaki, T. Cucumisin, a serine protease from melon fruits, shares structural homology with subtilisin and is generated from a large precursor (1994), J. Biol. Chem., 269, 32725-32731.
[Yamagata 1989] Yamagata, H.; Ueno, S.; Iwasaki, T. Isolation and characterization of a possible native cucumisin from developing melon fruits and its limited autolysis to cucumisin (1989), Agric. Biol. Chem., 53, 1009-1017.
[Kaneda 1997] Kaneda, M.; Yonezawa, H.; Uchikoba, T. Purification and some properties of a protease from the sarcocarp of musk melon fruit (1997), Biosci. Biotechnol. Biochem., 61, 2100-2102.
[Uchikoba 1996] Uchikoba, T.; Kaneda, M. Milk-clotting activity of cucumisin, a plant serine protease from melon fruit (1996), Appl. Biochem. Biotechnol., 56, 325-330.
[Kaneda 1995] Kaneda, M.; Yonezawa, H.; Uchikoba, T. Improved isolation, stability and substrate specificity of cucumisin, a plant serine endopeptidase (1995), Biotechnol. Appl. Biochem., 22, 215-222.
[Uchikoba 1995] Uchikoba, T.; Yonezawa, H.; Kaneda, M. Cleavage specificity of cucumisin, a plant serine protease (1995), J. Biochem., 117, 1126-1130.
[Yonezawa 2000] Yonezawa, H.; Kaizuka, H.; Uchikoba, T.; Arima, K.; Kaneda, M. Substrate specificity of cucumisin on synthetic peptides (2000), Biosci. Biotechnol. Biochem., 64, 2104-2108.
[Choi 2004] Choi, J.W.; Kimi, G.B.; Huh, Y.C.; Kwon, M.R.; Mok, I.G.; Kim, J.W.; Lee, T.S.; Kim, S.; Im, K.H. Cloning of genes differentially expressed during the initial stage of fruit development in melon (Cucumis melo cv. Reticulatus) (2004), Mol. Cells, 17, 237-241.
[Sankian 2011] Sankian, M.; Talebi, F.; Moghadam, M.; Vahedi, F.; Azad, F.J.; Varasteh, A.R. Molecular cloning and expression of Cucumisin (Cuc m 1), a subtilisin-like protease of Cucumis melo in Escherichia coli (2011), Allergol. Int., 60, 61-67.
[Nakagawa 2010] Nakagawa, M.; Ueyama, M.; Tsuruta, H.; Uno, T.; Kanamaru, K.; Mikami, B.; Yamagata, H. Functional analysis of the cucumisin propeptide as a potent inhibitor of its mature enzyme (2010), J. Biol. Chem., 285, 29797-29807.
[Murayama 2012] Murayama, K.; Kato-Murayama, M.; Hosaka, T.; Sotokawauchi, A.; Yokoyama, S.; Arima, K.; Shirouzu, M. Crystal structure of cucumisin, a subtilisin-like endoprotease from Cucumis melo L. (2012), J. Mol. Biol., 423, 386-396.
[Sharma 2012] Sharma, A.; Kumari, M.; Jagannadham, M. Religiosin C, a cucumisin-like serine protease from Ficus religiosa (2012), Process Biochem., 47, 914-921.
[Gagaoua 2017] Gagaoua, M.; Ziane, F.; Nait Rabah, S.; Boucherba, N.; Ait Kaki El-Hadef El-Okki, A.; Bouanane-Darenfed, A.; Hafid, K. Three phase partitioning, a scalable method for the purification and recovery of cucumisin, a milk-clotting enzyme, from the juice of Cucumis melo var. reticulatus (2017), Int. J. Biol. Macromol., 102, 515-525 .
[Sotokawauchi 2017] Sotokawauchi, A.; Kato-Murayama, M.; Murayama, K.; Hosaka, T.; Maeda, I.; Onjo, M.; Ohsawa, N.; Kato, D.I.; Arima, K.; Shirouzu, M. Structural basis of cucumisin protease activity regulation by its propeptide (2017), J. Biochem., 161, 45-53 .